a 5'-end ribonucleotide-RNA + ATP + H(+) = a 5'-end adenosine-5'-diphospho-5'-ribonucleotide-RNA + diphosphate
Rhea reaction RHEA:57532

Left side:
- a 5'-end ribonucleotide-RNA: GENERIC:14921; reactive part 5'-end ribonucleotide residue (CHEBI:138282)
- ATP [ATP(4−)]: CHEBI:30616; formula C10H12N5O13P3, charge -4; SMILES Nc1ncnc2c1ncn2[C@@H]1O[C@H](COP(=O)([O-])OP(=O)([O-])OP(=O)([O-])[O-])[C@@H](O)[C@H]1O
- H(+) [hydron]: CHEBI:15378; formula H, charge 1; SMILES [H+]
Right side:
- a 5'-end adenosine-5'-diphospho-5'-ribonucleotide-RNA: GENERIC:14922; reactive part adenosine-5'-diphospho-5'-(ribonucleotide) residue (CHEBI:138280)
- diphosphate [diphosphate(3−)]: CHEBI:33019; formula HO7P2, charge -3; SMILES O=P([O-])([O-])OP(=O)([O-])O
Reaction SMILES (left to right): *O[C@H]1[C@@H](O)[C@H](*)O[C@@H]1COP(=O)([O-])[O-].NC1=NC=NC2=C1N=CN2[C@@H]1O[C@H](COP(=O)([O-])OP(=O)([O-])OP(=O)([O-])[O-])[C@@H](O)[C@H]1O.[H+]>>*O[C@H]1[C@@H](O)[C@H](*)O[C@@H]1COP(=O)([O-])OP(=O)([O-])OC[C@H]1O[C@@H](N2/C=N\C3=C2N=CN=C3N)[C@H](O)[C@@H]1O.O=P([O-])([O-])OP(=O)([O-])O
Status: approved, chemically balanced.
Comment: RHEA:57532 part-of RHEA:57528
General form of 1 reaction(s):
- a 5'-end ribonucleotide-tRNA(His) + ATP + H(+) = a 5'-end adenosine-5'-diphospho-5'-ribonucleotide-tRNA(His) + diphosphate (RHEA:54556)

Literature: PMID:24548272, PMID:27484477, PMID:22456265
